periplasmic glucans biosynthesis protein
KEGG ortholog K03670
Symbol: mdoG

Functional classification
- KEGG Orthology (KO) > Not Included in Pathway or Brite > Unclassified: signaling and cellular processes > Others

Genes in model organisms
- Escherichia coli K-12 MG1655: opgG
- Pseudomonas aeruginosa PAO1: PA5078

Cross-references
- COG: COG3131

References
- Hanoulle X et al. Structural analysis of Escherichia coli OpgG, a protein required for the biosynthesis of osmoregulated periplasmic glucans. J Mol Biol 342:195-205 (2004) doi:10.1016/j.jmb.2004.07.004
